Dual coordinated regulation of CYP7A1 by the FXR-SHP-LRH-1 and FXR-FGF15/19-FGFR4 pathways
The heteromeric organic solute transporter, OSTα–OSTβ/SLC51: A transporter for steroid-derived molecules . Nazzareno Ballatori, et al. Mol Aspects Med. ;34(0):10.1016/j.mam.2012.11.005. PMC3827772, F4

Dual coordinated regulation of CYP7A1 by the FXR-SHP-LRH-1 and FXR-FGF15/19-FGFR4 pathways. FXR-mediated signaling from the intestine and within the liver regulates CYP7A1 expression and in turn bile acid synthesis. Bile acid accumulation within hepatocytes provokes negative feedback on their own synthesis via the FXR-SHP-LRH-1 pathway. The accumulation of bile acids within enterocytes as a result of intestinal reabsorption induces the expression of murine FGF15 (FGF19 in humans), which signals at the liver upon binding with the receptor, FGFR4. This signal indicates the extent of intestinal reabsorption so that the level of de novo bile acid synthesis within hepatocytes can be appropriately modulated. Both pathways contribute to the downregulation of CYP7A1 with the FXR-FGF15/19-FGFR4 pathway exerting dominance, most likely due to the high efficiency of bile acid recycling. This ultimately leads to decreased bile acid synthesis and transient fluctuations in the bile acid pool size.

Possible Mus musculus genes, matched automatically to the figure's text: ba, Rxra, Fgfr4, Fgf15
